# polyketide biosynthesis acyl carrier protein
KEGG ortholog K15337
Symbol: acpK, curB, aprC, corC

## Genes in model organisms
Bacillus subtilis subsp. subtilis 168: acpK
